Phosphorylation-independent inhibition of YKI

Organism: Drosophila melanogaster
Source: Reactome R-DME-451806

Part of: DS ligand bound to FT receptor

Spatzle (SPZ) dimer binding leads to Toll (TL) receptor homodimerisation and activation.
Evidence (PubMed): 17318211

Steps (the source gives no order):

Reaction 1: YKI binds to EX
Yorkie (YKI), which has two WW domains, binds to Expanded (EX) PPXY sequence motif, of which EX has three. YKI remains in the cytosol where it is unable to activate its target genes.
YKI [cytosol] + EX [plasma membrane] → EX:YKI [plasma membrane]
Where:
  EX:YKI = complex of YKI, EX
Evidence (PubMed): 19733165, 19289086

Reaction 2: YKI binds to WTS
Yorkie (YKI), which has two WW domains, binds to Warts (WTS) PPXY sequence motif, of which WTS has five. YKI remains in the cytosol where it is unable to activate its target genes.
WTS + YKI → WTS:YKI
Compartment: cytosol
Where:
  WTS:YKI = complex of WTS, YKI
Evidence (PubMed): 19733165, 19289086

Reaction 3: YKI binds to HPO homodimer
Yorkie (YKI), which has two WW domains, binds to Hippo (HPO) homodimer PPXY sequence motif, of which HPO has one per monomer unit. YKI remains in the cytosol where it is unable to activate its target genes.
YKI + HPO dimer → HPO dimer:YKI
Compartment: cytosol
Where:
  HPO dimer = complex of 2 HPO
  HPO dimer:YKI = complex of YKI, 2 HPO
Evidence (PubMed): 19733165

Members (4): ex, hpo, wts, yki